Pathway figure: Activation of NKT cells
Paper: Natural killer T cells in health and disease. Lan Wu, et al. Front Biosci (Schol Ed). ;3:236-251. PMC3626278, F2

Caption: Activation of NKT cells. There are two general mechanisms that can lead to the activation of NKT cells. In the direct pathway of NKT cell activation (A), microbial or other lipid antigens are taken up by antigen-presenting cells (APC) and, after processing, these antigens are delivered to CD1d molecules for presentation to NKT cells. In the indirect pathway of NKT cell activation (B), agonists of toll-like receptors (TLR) interact with TLR on APC, resulting in cytokine production and activation of NKT cells. In many cases the latter pathway requires interaction of the semi-invariant T cell receptor (TCR) on NKT cells with endogenous glycolipid antigens presented by CD1d.
